3-PP-InsP5 (cpd23149) in ModelSEED biochemistry

formula C6H7O27P7, charge -12, mass 740.0; SMILES O=P([O-])([O-])O[C@@H]1[C@@H](OP(=O)([O-])[O-])[C@H](OP(=O)([O-])[O-])[C@@H](OP(=O)([O-])OP(=O)([O-])O)[C@@H](OP(=O)([O-])[O-])[C@H]1OP(=O)([O-])[O-]; InChIKey UPHPWXPNZIOZJL-PTQMNWPWSA-B

Synonyms: 1D-myo-inositol 3-diphosphate 1,2,4,5,6-pentakisphosphate; 3-diphospho-1D-myo-inositol 1,2,4,5,6-pentakisphosphate; 3-diphospho-1D-myo-inositol pentakisphosphate; 3-diphospho-1D-myo-inositol (1,2,4,5,6)pentakisphosphate

MetaCyc CPD-11937; ChEBI 140374

Formed in:
- ATP + Phytate <=> ADP + 3-PP-InsP5 (rxn21270, EC 2.7.4.21)
- H2O + 3,5-bisdiphosphoinositol-1D-myo-inositol (2,3,4,6)tetrakisphosphate => Phosphate + 2 H+ + 3-PP-InsP5 (rxn21276, EC 3.6.1.52)
Consumed in:
- ATP + H+ + 3-PP-InsP5 <=> ADP + 3,5-bisdiphosphoinositol-1D-myo-inositol (2,3,4,6)tetrakisphosphate (rxn21271, EC 2.7.4.24)
- H2O + 3-PP-InsP5 => Phosphate + H+ + Phytate (rxn21278, EC 3.6.1.52)